EC 2.1.1.223: tRNA1(Val) (adenine(37)-N(6))-methyltransferase

Reaction catalysed:
- adenosine(37) in tRNA1(Val) + S-adenosyl-L-methionine = N(6)-methyladenosine(37) in tRNA1(Val) + S-adenosyl-L-homocysteine + H(+)
Comments:
- The enzyme specifically methylates adenine(37) in tRNA1(Val) (anticodon cmo(5)UAC).
Class: Transferases (EC 2.-.-.-) > Transferring one-carbon groups (EC 2.1.-.-) > Methyltransferases (EC 2.1.1.-)
Rhea reactions: adenosine(37) in tRNA1(Val) + S-adenosyl-L-methionine = N(6)-methyladenosine(37) in tRNA1(Val) + S-adenosyl-L-homocysteine + H(+) (RHEA:43160)

Swiss-Prot proteins (128 in 128 organisms):
- Actinobacillus pleuropneumoniae serotype 5b (strain L20): APL_1900 (A3N3J4)
- Actinobacillus pleuropneumoniae serotype 7 (strain AP76): APP7_1987 (B3H2W9)
- Actinobacillus succinogenes (strain ATCC 55618 / DSM 22257 / CCUG 43843 / 130Z): Asuc_0019 (A6VKA4)
- Aeromonas hydrophila subsp. hydrophila (strain ATCC 7966 / DSM 30187 / BCRC 13018 / CCUG 14551 / JCM 1027 / KCTC 2358 / NCIMB 9240 / NCTC 8049): AHA_3669 (A0KPC4)
- Aeromonas salmonicida (strain A449): ASA_3636 (A4SRS5)
- Aggregatibacter aphrophilus (strain NJ8700) (Haemophilus aphrophilus): NT05HA_1847 (C6AQR4)
- Aliivibrio fischeri (strain ATCC 700601 / ES114) (Vibrio fischeri): VF_0445 (Q5E7Q6)
- Aliivibrio fischeri (strain MJ11) (Vibrio fischeri): VFMJ11_0445 (B5F9T8)
- Aliivibrio salmonicida (strain LFI1238) (Vibrio salmonicida (strain LFI1238)): VSAL_I0559 (B6EMW5)
- Bacteroides fragilis (strain ATCC 25285 / DSM 2151 / CCUG 4856 / JCM 11019 / LMG 10263 / NCTC 9343 / Onslow / VPI 2553 / EN-2): BF2394 (Q5LCS1)
- Bacteroides fragilis (strain YCH46): BF2305 (Q64TX7)
- Bacteroides thetaiotaomicron (strain ATCC 29148 / DSM 2079 / JCM 5827 / CCUG 10774 / NCTC 10582 / VPI-5482 / E50): BT_0838 (Q8A9H7)
- Christiangramia forsetii (strain DSM 17595 / CGMCC 1.15422 / KT0803) (Gramella forsetii): GFO_0132 (A0LXM6)
- Citrobacter koseri (strain ATCC BAA-895 / CDC 4225-83 / SGSC4696): CKO_00207 (A8AD10)
- Cronobacter sakazakii (strain ATCC BAA-894) (Enterobacter sakazakii): ESA_00683 (A7MH06)
- Cytophaga hutchinsonii (strain ATCC 33406 / DSM 1761 / CIP 103989 / NBRC 15051 / NCIMB 9469 / D465): CHU_2705 (Q11RK8)
- Dickeya chrysanthemi (strain Ech1591) (Dickeya zeae (strain Ech1591)): Dd1591_1060 (C6CNL2)
- Dyadobacter fermentans (strain ATCC 700827 / DSM 18053 / CIP 107007 / KCTC 52180 / NS114): Dfer_5119 (C6VS84)
- Edwardsiella ictaluri (strain 93-146): NT01EI_3041 (C5BAI6)
- Enterobacter sp. (strain 638): Ent638_3062 (A4WDE6)
- Erwinia tasmaniensis (strain DSM 17950 / CFBP 7177 / CIP 109463 / NCPPB 4357 / Et1/99): ETA_09820 (B2VI36)
- Escherichia coli (strain 55989 / EAEC): yfiC (B7LDG8)
- Escherichia coli (strain ATCC 8739 / DSM 1576 / NBRC 3972 / NCIMB 8545 / WDCM 00012 / Crooks): yfiC (B1IVQ2)
- Escherichia coli (strain B / BL21-DE3): yfiC (C5W7S9)
- Escherichia coli (strain B / REL606): yfiC (C6UBI3)
- Escherichia coli (strain K12 / DH10B): yfiC (B1XBQ2)
- Escherichia coli (strain K12 / MC4100 / BW2952): yfiC (C4ZYJ8)
- Escherichia coli (strain K12): yfiC (P31825)
- Escherichia coli (strain SE11): yfiC (B6I5E9)
- Escherichia coli (strain SMS-3-5 / SECEC): yfiC (B1LP88)
- Escherichia coli (strain UTI89 / UPEC): yfiC (Q1R8F7)
- Escherichia coli O127:H6 (strain E2348/69 / EPEC): yfiC (B7UH15)
- Escherichia coli O139:H28 (strain E24377A / ETEC): yfiC (A7ZQ20)
- Escherichia coli O157:H7: yfiC (Q8XA22)
- Escherichia coli O157:H7 (strain EC4115 / EHEC): yfiC (B5Z149)
- Escherichia coli O157:H7 (strain TW14359 / EHEC): yfiC (C6UQY1)
- Escherichia coli O17:K52:H18 (strain UMN026 / ExPEC): yfiC (B7N6G4)
- Escherichia coli O1:K1 / APEC: yfiC (A1AEA5)
- Escherichia coli O45:K1 (strain S88 / ExPEC): yfiC (B7MIR0)
- Escherichia coli O6:H1 (strain CFT073 / ATCC 700928 / UPEC): yfiC (Q8FF14)
- Escherichia coli O6:K15:H31 (strain 536 / UPEC): yfiC (Q0TER3)
- Escherichia coli O7:K1 (strain IAI39 / ExPEC): yfiC (B7NRM8)
- Escherichia coli O8 (strain IAI1): yfiC (B7M8I9)
- Escherichia coli O81 (strain ED1a): yfiC (B7MYK8)
- Escherichia coli O9:H4 (strain HS): yfiC (A8A386)
- Escherichia fergusonii (strain ATCC 35469 / DSM 13698 / CCUG 18766 / IAM 14443 / JCM 21226 / LMG 7866 / NBRC 102419 / NCTC 12128 / CDC 0568-73): yfiC (B7LUY9)
- Flavobacteriaceae bacterium (strain 3519-10): FIC_02159 (C6X2D2)
- Flavobacterium johnsoniae (strain ATCC 17061 / DSM 2064 / JCM 8514 / BCRC 14874 / CCUG 350202 / NBRC 14942 / NCIMB 11054 / UW101) (Cytophaga johnsonae): Fjoh_1299 (A5FKD7)
- Flavobacterium psychrophilum (strain ATCC 49511 / DSM 21280 / CIP 103535 / JIP02/86): FP0346 (A6GWI6)
- Glaesserella parasuis serovar 5 (strain SH0165) (Haemophilus parasuis): HAPS_1234 (B8F678)
- Haemophilus influenzae (strain 86-028NP): NTHI0547 (Q4QNC1)
- Haemophilus influenzae (strain ATCC 51907 / DSM 11121 / KW20 / Rd): HI_0423 (P44702)
- Haemophilus influenzae (strain PittEE): CGSHiEE_00885 (A5UA66)
- Haemophilus influenzae (strain PittGG): CGSHiGG_05325 (A5UGT6)
- Histophilus somni (strain 129Pt) (Haemophilus somnus): HS_1296 (Q0I4T7)
- Histophilus somni (strain 2336) (Haemophilus somnus): HSM_0322 (B0UWL8)
- Klebsiella pneumoniae subsp. pneumoniae (strain ATCC 700721 / MGH 78578): KPN78578_28490 (A6TCI9)
- Klebsiella variicola (strain 342) (Klebsiella pneumoniae): KPK_1222 (B5XNG1)
- Mannheimia succiniciproducens (strain KCTC 0769BP / MBEL55E): MS0203 (Q65W50)
- Musicola paradisiaca (strain Ech703) (Dickeya paradisiaca) (Dickeya dadantii): Dd703_2793 (C6CB42)
- Parabacteroides distasonis (strain ATCC 8503 / DSM 20701 / CIP 104284 / JCM 5825 / NCTC 11152): BDI_1875 (A6LD46)
- Pasteurella multocida (strain Pm70): PM1839 (Q9CJZ9)
- Pectobacterium atrosepticum (strain SCRI 1043 / ATCC BAA-672) (Erwinia carotovora subsp. atroseptica): ECA3286 (Q6D211)
- Pectobacterium carotovorum subsp. carotovorum (strain PC1): PC1_3079 (C6DC08)
- Pedobacter heparinus (strain ATCC 13125 / DSM 2366 / CIP 104194 / JCM 7457 / NBRC 12017 / NCIMB 9290 / NRRL B-14731 / HIM 762-3): Phep_2972 (C6Y2G0)
- Phocaeicola vulgatus (strain ATCC 8482 / DSM 1447 / JCM 5826 / CCUG 4940 / NBRC 14291 / NCTC 11154) (Bacteroides vulgatus): BVU_3164 (A6L532)
- Photobacterium profundum (strain SS9): PBPRA0563 (Q6LUN9)
- Photorhabdus laumondii subsp. laumondii (strain DSM 15139 / CIP 105565 / TT01) (Photorhabdus luminescens subsp. laumondii): plu3348 (Q7N1W7)
- Porphyromonas gingivalis (strain ATCC 33277 / DSM 20709 / CIP 103683 / JCM 12257 / NCTC 11834 / 2561): PGN_1201 (B2RK25)
- Porphyromonas gingivalis (strain ATCC BAA-308 / W83): PG_1104 (Q7MVG0)
- Proteus mirabilis (strain HI4320): PMI1896 (B4F055)
- Pseudoalteromonas atlantica (strain T6c / ATCC BAA-1087): Patl_3970 (Q15NR8)
- Pseudoalteromonas translucida (strain TAC 125): PSHAa0511 (Q3IG80)
- Salmonella arizonae (strain ATCC BAA-731 / CDC346-86 / RSK2980): yfiC (A9MGW2)
- Salmonella choleraesuis (strain SC-B67): yfiC (Q57L59)
- Salmonella enteritidis PT4 (strain P125109): yfiC (B5QTV6)
- Salmonella gallinarum (strain 287/91 / NCTC 13346): yfiC (B5RD57)
- Salmonella paratyphi A (strain AKU_12601): yfiC (B5BAS2)
- Salmonella paratyphi A (strain ATCC 9150 / SARB42): yfiC (Q5PNB8)
- Salmonella paratyphi B (strain ATCC BAA-1250 / SPB7): yfiC (A9N0W9)
- Salmonella paratyphi C (strain RKS4594): yfiC (C0PVY6)
- Salmonella typhi: yfiC (Q8Z4J9)
- Salmonella typhimurium (strain LT2 / SGSC1412 / ATCC 700720): yfiC (Q8ZMX8)
- Serratia proteamaculans (strain 568): Spro_3678 (A8GI34)
- Shewanella amazonensis (strain ATCC BAA-1098 / SB2B): Sama_2741 (A1S987)
- Shewanella baltica (strain OS155 / ATCC BAA-1091): Sbal_0841 (A3D0V3)
- Shewanella baltica (strain OS185): Shew185_3526 (A6WS64)
- Shewanella baltica (strain OS195): Sbal195_3645 (A9L1L1)
- Shewanella baltica (strain OS223): Sbal223_3451 (B8E5T2)
- Shewanella denitrificans (strain OS217 / ATCC BAA-1090 / DSM 15013): Sden_0745 (Q12R91)
- Shewanella frigidimarina (strain NCIMB 400): Sfri_0661 (Q087P4)
- Shewanella halifaxensis (strain HAW-EB4): Shal_0858 (B0TUD3)
- Shewanella loihica (strain ATCC BAA-1088 / PV-4): Shew_0768 (A3QAZ2)
- Shewanella oneidensis (strain ATCC 700550 / JCM 31522 / CIP 106686 / LMG 19005 / NCIMB 14063 / MR-1): SO_0948 (Q8EI95)
- Shewanella pealeana (strain ATCC 700345 / ANG-SQ1): Spea_0803 (A8H0P3)
- Shewanella piezotolerans (strain WP3 / JCM 13877): swp_4230 (B8CU29)
- Shewanella putrefaciens (strain CN-32 / ATCC BAA-453): Sputcn32_0888 (A4Y3T4)
- Shewanella sediminis (strain HAW-EB3): Ssed_0891 (A8FRM9)
- Shewanella sp. (strain ANA-3): Shewana3_3333 (A0L0I8)
- Shewanella sp. (strain MR-4): Shewmr4_0793 (Q0HM44)
- Shewanella sp. (strain MR-7): Shewmr7_3230 (Q0HRP2)
- Shewanella sp. (strain W3-18-1): Sputw3181_3285 (A1RN54)
- Shewanella woodyi (strain ATCC 51908 / MS32): Swoo_0893 (B1KF36)
- Shigella boydii serotype 18 (strain CDC 3083-94 / BS512): yfiC (B2TYI8)
- Shigella boydii serotype 4 (strain Sb227): yfiC (Q31XR1)
- Shigella dysenteriae serotype 1 (strain Sd197): yfiC (Q32CU6)
- Shigella flexneri: yfiC (Q83QI2)
- Shigella flexneri serotype 5b (strain 8401): yfiC (Q0T1T1)
- Shigella sonnei (strain Ss046): yfiC (Q3YYU0)
- Tolumonas auensis (strain DSM 9187 / NBRC 110442 / TA 4): Tola_0970 (C4LCN4)
- Trichodesmium erythraeum (strain IMS101): Tery_0325 (Q119M4)
- Vibrio atlanticus (strain LGP32) (Vibrio splendidus (strain Mel32)): VS_0507 (B7VJ58)
- Vibrio campbellii (strain ATCC BAA-1116): VIBHAR_00953 (A7MXM2)
- Vibrio cholerae serotype O1 (strain ATCC 39315 / El Tor Inaba N16961): VC_0661 (Q9KU62)
- Vibrio cholerae serotype O1 (strain M66-2): VCM66_0619 (C3LSR6)
- Vibrio parahaemolyticus serotype O3:K6 (strain RIMD 2210633): VP0506 (Q87SB8)
- Vibrio vulnificus (strain CMCP6): VV1_0533 (Q8DEQ3)
- Vibrio vulnificus (strain YJ016): VV0662 (Q7MNQ4)
- Yersinia enterocolitica serotype O:8 / biotype 1B (strain NCTC 13174 / 8081): YE1008 (A1JKJ4)
- Yersinia pestis: YPO2709 (Q74SR9)
- Yersinia pestis (strain Pestoides F): YPDSF_1562 (A4TKY7)
- Yersinia pestis bv. Antiqua (strain Angola): YpAngola_A3602 (A9R3Z3)
- Yersinia pestis bv. Antiqua (strain Antiqua): YPA_2443 (Q1C564)
- Yersinia pestis bv. Antiqua (strain Nepal516): YPN_1197 (Q1CKF3)
- Yersinia pseudotuberculosis serotype I (strain IP32953): YPTB2899 (Q667U2)
- Yersinia pseudotuberculosis serotype IB (strain PB1/+): YPTS_3010 (B2KA56)
- Yersinia pseudotuberculosis serotype O:1b (strain IP 31758): YpsIP31758_1127 (A7FFT0)
- Yersinia pseudotuberculosis serotype O:3 (strain YPIII): YPK_1180 (B1JRB8)
